LGALS9 (lectin, galactoside-binding, soluble, 9)
Signalling relations curated in SPIKE. Organism: Homo sapiens.

Interacts with: HAVCR2 [PMID 18617884]; JUP (IP) [PMID 17353931]; CTNNB1 (IP) [PMID 17353931]; COPS5 (IP) [PMID 16713569]; SLC1A5 (IP) [PMID 17353931]; EPB41L3 (IP) [PMID 16713569]